CD44+ERBB2+EZR
Organism: Homo sapiens

Ligands in cell-cell communication lists:
- HAS2 (Hyaluronan synthase 2): listed by Cellinker (via LIANA)